A drug group

[Class]
Antineoplastic
DG03138  CDK inhibitor

This drug group is Palbociclib.
KEGG drug group DG01831

[Members]
D10372  Palbociclib (JAN/USAN)  <JP/US>
D10652  Palbociclib isethionate (USAN)

[Comment]
ATC code: L01EF01
